Reaction: ATP + Formate + 5,6,7,8-Tetrahydrofolate <-> ADP + Phosphate + 10-Formyltetrahydrofolate (SABIO-RK)

Leishmania major: formate---tetrahydrofolate ligase (EC 6.3.4.3), FTHS (Q4Q735). Source: Methylene tetrahydrofolate dehydrogenase/cyclohydrolase and the synthesis of 10-CHO-THF are essential in Leishmania major (PMID 19183277).
  5,6,7,8-Tetrahydrofolate + Formate + ATP => 10-Formyltetrahydrofolate + Phosphate + ADP; tissue promastigote; inhibited by 5,10-CO-THF; EC50(5,10-CO-THF) 3.3e-06 ± 3e-07 M
  5,6,7,8-Tetrahydrofolate + Formate + ATP => Phosphate + ADP + 10-Formyltetrahydrofolate; tissue promastigote; inhibited by Methotrexate; EC50(Methotrexate) 4e-08 ± 2e-09 M
  ATP + 5,6,7,8-Tetrahydrofolate + Formate => ADP + Phosphate + 10-Formyltetrahydrofolate; tissue promastigote; inhibited by 2,4-Diamino-6-(3,4-dichlorophenoxy)-quinazoline; EC50(2,4-Diamino-6-(3,4-dichlorophenoxy)-quinazoline) 5.4e-07 ± 6e-08 M
  5,6,7,8-Tetrahydrofolate + ATP + Formate => Phosphate + ADP + 10-Formyltetrahydrofolate; tissue promastigote; inhibited by 2,4-Diamino-6-benzyl-5-(3-phenylpropyl)-pyrimidine; EC50(2,4-Diamino-6-benzyl-5-(3-phenylpropyl)-pyrimidine) 4.2e-07 ± 4e-08 M
Leishmania major: formate---tetrahydrofolate ligase (EC 6.3.4.3), FTHS (Q4Q735). Source: The enzymes of the 10-formyl-tetrahydrofolate synthetic pathway are found exclusively in the cytosol of the trypanosomatid parasite Leishmania major (PMID 19450731).
  ATP + Formate + 5,6,7,8-Tetrahydrofolate => 10-Formyltetrahydrofolate + Phosphate + ADP; tissue promastigote; rate law Michaelis-Menten; recombinant; pH 7.5, 30 °C; Km(ATP) 0.00036 ± 5e-05 M, concentration(5,6,7,8-Tetrahydrofolate) 0.001 M, kcat 3.7 ± 0.1 s^-1, concentration(Formate) 0.2 M, kcat/Km(ATP) 1e+04 M^-1 s^-1
  ATP + 5,6,7,8-Tetrahydrofolate + Formate => Phosphate + ADP + 10-Formyltetrahydrofolate; tissue promastigote; rate law Michaelis-Menten; recombinant; pH 7.5, 30 °C; Km(Formate) 2.1e-05 ± 2e-06 M, kcat/Km(Formate) 2.1e+05 M^-1 s^-1, concentration(5,6,7,8-Tetrahydrofolate) 0.001 M, kcat 4.4 ± 0.1 s^-1, concentration(ATP) 0.005 M
Methylobacterium extorquens: formate---tetrahydrofolate ligase (EC 6.3.4.3), fhs (Q83WS0). Source: Purification of the formate-tetrahydrofolate ligase from Methylobacterium extorquens AM1 and demonstration of its requirement for methylotrophic growth (PMID 14645277).
  5,6,7,8-Tetrahydrofolate + Formate + ATP => ADP + 10-Formyltetrahydrofolate + Phosphate; rate law Michaelis-Menten; pH 8, 30 °C; Km(5,6,7,8-Tetrahydrofolate) 0.0008 M, concentration(ATP) 0.005 M, concentration(5,6,7,8-Tetrahydrofolate) 0.002 M, concentration(Formate) 0.2 M, Vmax 0.00195 katal g^-1
  5,6,7,8-Tetrahydrofolate + Formate + ATP => Phosphate + 10-Formyltetrahydrofolate + ADP; rate law Michaelis-Menten; pH 8, 30 °C; concentration(ATP) 0.005 M, Km(Formate) 0.022 M, concentration(Formate) 0.2 M, concentration(5,6,7,8-Tetrahydrofolate) 0.002 M, Vmax 0.00195 katal g^-1
  5,6,7,8-Tetrahydrofolate + ATP + Formate => ADP + 10-Formyltetrahydrofolate + Phosphate; rate law Michaelis-Menten; pH 8, 30 °C; Vmax 0.00195 katal g^-1, concentration(ATP) 0.005 M, concentration(5,6,7,8-Tetrahydrofolate) 0.002 M, concentration(Formate) 0.2 M, Km(ATP) 2.1e-05 M
Pisum sativum: formate---tetrahydrofolate ligase (EC 6.3.4.3). Source: Enzymes for synthesis of 10-formyltetrahydrofolate in plants. Characterization of a monofunctional 10-formyltetrahydrofolate synthetase and copurification of 5,10-methylenetetrahydrofolate dehydrogenase and 5,10-methenyltetrahydrofolate cyclohydrolase activities (PMID 8304211).
  Formate + ATP + 5,6,7,8-Tetrahydrofolate => ADP + 10-Formyltetrahydrofolate + Phosphate; tissue cotyledon; pH 7.5; Km(Formate) 0.0076 M, Km(5,6,7,8-Tetrahydrofolate) 4e-05 M, Km(ATP) 9.4e-05 M, specific enz. activity 0.0001758 mol s^-1 g^-1
Sus scrofa: formate---tetrahydrofolate ligase (EC 6.3.4.3). Source: Methylenetetrahydrofolate dehydrogenase-methenyltetrahydrofolate cyclohydrolase-formyltetrahydrofolate synthetase. A multifunctional protein from porcine liver (PMID 838698).
  Formate + 5,6,7,8-Tetrahydrofolate + ATP => 10-Formyltetrahydrofolate + Phosphate + ADP; tissue liver; pH 8, 30 °C; kcat 2100 s^-1, Km(Formate) 0.016 M, Km(ATP) 5.6e-05 M, concentration(Formate) 0 to 0.02 M, concentration(ATP) 0 to 0.001 M, concentration(5,6,7,8-Tetrahydrofolate) 0 to 0.00063 M, Km(5,6,7,8-Tetrahydrofolate) 0.00023 M